One subsystem of  (BioModels MODEL2408040001), a genome-scale metabolic model of an unnamed organism: 8 reactions and 10 genes.

- NAD+ + myo-Inositol => H+ + NADH + 2-Inosose in the cytoplasm. inositol 2-dehydrogenase (EC 1.1.1.18), encoded by SCO6255 or SCO6984 or SCO7254.
- 2-Inosose <=> H2O + 3,5/4-trihydroxycyclohexa-1,2-dione in the cytoplasm. inosose 2,3-dehydratase (EC 4.2.1.44), encoded by SCO6982.
- H2O + 3,5/4-trihydroxycyclohexa-1,2-dione <=> H+ + 5-Deoxy glucuronic acid in the cytoplasm. 3D-(3,5/4)-trihydroxycyclohexane-1,2-dione hydrolase, encoded by SCO6975.
- 5-Deoxy glucuronic acid <=> 2-Deoxy-5-keto-D-gluconic acid in the cytoplasm. 5-Deoxy glucuronate isomerase, encoded by SCO6976.
- ATP + 2-Deoxy-5-keto-D-gluconic acid => H+ + ADP + 5-dehydro-2-deoxy-D-gluconate 6-phosphate in the cytoplasm. 5-dehydro-2-deoxygluconokinase (EC 2.7.1.92), encoded by SCO6978.
- 5-dehydro-2-deoxy-D-gluconate 6-phosphate <=> Malonate semialdehyde + Dihydroxyacetone phosphate in the cytoplasm. 5-dehydro-2-deoxyphosphogluconate aldolase (EC 4.1.2.29), no gene assigned.
- D-Glucose 6-phosphate => 1D-myo-Inositol 1-phosphate in the cytoplasm. myo-Inositol-1-phosphate synthase (EC 5.5.1.4), encoded by SCO3243 or SCO3899 or SCO6573.
- D-Glucose 6-phosphate => 1L-myo-Inositol 1-phosphate in the cytoplasm. myo-Inositol-1-phosphate synthase (EC 5.5.1.4), encoded by SCO3243 or SCO3899 or SCO6573.

Subsystem: Inositol Phosphate Metabolism